2-hydroxy-3-keto-5-methylthiopentenyl-1-phosphate phosphatase
Rhea reaction RHEA:14481

Enzyme classification: EC 3.1.3.87, 2-hydroxy-3-keto-5-methylthiopentenyl-1-phosphate phosphatase
Equation: 2-hydroxy-5-methylsulfanyl-3-oxopent-1-enyl phosphate + H2O = 1,2-dihydroxy-5-(methylsulfanyl)pent-1-en-3-one + phosphate
Left side:
- 2-hydroxy-5-methylsulfanyl-3-oxopent-1-enyl phosphate [2-hydroxy-5-(methylsulfanyl)-3-oxopent-1-enyl phosphate(2−)]: CHEBI:59505; formula C6H9O6PS, charge -2; SMILES CSCCC(=O)C(O)=COP(=O)([O-])[O-]
- H2O [water]: CHEBI:15377; formula H2O, charge 0; SMILES O
Right side:
- 1,2-dihydroxy-5-(methylsulfanyl)pent-1-en-3-one [1,2-dihydroxy-5-(methylthio)pent-1-en-3-one]: CHEBI:49252; formula C6H10O3S, charge 0; SMILES CSCCC(=O)/C(O)=C/O
- phosphate [hydrogenphosphate]: CHEBI:43474; formula HO4P, charge -2; SMILES O=P([O-])([O-])O
Reaction SMILES (left to right): [H]C(OP(=O)([O-])[O-])=C(O)C(=O)CCSC.[H]O[H]>>CSCCC(=O)/C(O)=C/O.O=P([O-])([O-])O
Status: approved, chemically balanced.
Gene Ontology function: GO:0043716 2-hydroxy-3-keto-5-methylthiopentenyl-1-phosphate phosphatase activity
Cross-references: MetaCyc R83-RXN; KEGG R07394
Comment: RHEA:14481 part of RHEA:21700

Enzymes curated in Swiss-Prot (28 proteins, 28 organisms):
- Bacillus anthracis: mtnX, 2-hydroxy-3-keto-5-methylthiopentenyl-1-phosphate phosphatase (Q81MJ1; by sequence model)
- Bacillus anthracis (strain A0248): mtnX, 2-hydroxy-3-keto-5-methylthiopentenyl-1-phosphate phosphatase (C3P746; by sequence model)
- Bacillus anthracis (strain CDC 684 / NRRL 3495): mtnX, 2-hydroxy-3-keto-5-methylthiopentenyl-1-phosphate phosphatase (C3LIA7; by sequence model)
- Bacillus cereus (strain 03BB102): mtnX, 2-hydroxy-3-keto-5-methylthiopentenyl-1-phosphate phosphatase (C1EQR2; by sequence model)
- Bacillus cereus (strain AH187): mtnX, 2-hydroxy-3-keto-5-methylthiopentenyl-1-phosphate phosphatase (B7HN15; by sequence model)
- Bacillus cereus (strain AH820): mtnX, 2-hydroxy-3-keto-5-methylthiopentenyl-1-phosphate phosphatase (B7JL17; by sequence model)
- Bacillus cereus (strain ATCC 10987 / NRS 248): mtnX, 2-hydroxy-3-keto-5-methylthiopentenyl-1-phosphate phosphatase (Q731R1; by sequence model)
- Bacillus cereus (strain ATCC 14579 / DSM 31 / CCUG 7414 / JCM 2152 / NBRC 15305 / NCIMB 9373 / NCTC 2599 / NRRL B-3711): mtnX, 2-hydroxy-3-keto-5-methylthiopentenyl-1-phosphate phosphatase (Q819E7; by sequence model)
- Bacillus cereus (strain B4264): mtnX, 2-hydroxy-3-keto-5-methylthiopentenyl-1-phosphate phosphatase (B7H928; by sequence model)
- Bacillus cereus (strain G9842): mtnX, 2-hydroxy-3-keto-5-methylthiopentenyl-1-phosphate phosphatase (B7IWE9; by sequence model)
- Bacillus cereus (strain Q1): mtnX, 2-hydroxy-3-keto-5-methylthiopentenyl-1-phosphate phosphatase (B9IWQ0; by sequence model)
- Bacillus cereus (strain ZK / E33L): mtnX, 2-hydroxy-3-keto-5-methylthiopentenyl-1-phosphate phosphatase (Q635P2; by sequence model)
- Bacillus cytotoxicus (strain DSM 22905 / CIP 110041 / 391-98 / NVH 391-98): mtnX, 2-hydroxy-3-keto-5-methylthiopentenyl-1-phosphate phosphatase (A7GS61; by sequence model)
- Bacillus licheniformis (strain ATCC 14580 / DSM 13 / JCM 2505 / CCUG 7422 / NBRC 12200 / NCIMB 9375 / NCTC 10341 / NRRL NRS-1264 / Gibson 46): mtnB/mtnX, Bifunctional enzyme MtnB/MtnX (Q65KJ7)
- Bacillus mycoides (strain KBAB4) (Bacillus weihenstephanensis): mtnX, 2-hydroxy-3-keto-5-methylthiopentenyl-1-phosphate phosphatase (A9VFE0; by sequence model)
- Bacillus pumilus (strain SAFR-032): mtnX, 2-hydroxy-3-keto-5-methylthiopentenyl-1-phosphate phosphatase (A8FCG9; by sequence model)
- Bacillus subtilis (strain 168): mtnX, 2-hydroxy-3-keto-5-methylthiopentenyl-1-phosphate phosphatase (O31667)
- Bacillus thuringiensis (strain Al Hakam): mtnX, 2-hydroxy-3-keto-5-methylthiopentenyl-1-phosphate phosphatase (A0RI43; by sequence model)
- Bacillus thuringiensis subsp. konkukian (strain 97-27): mtnX, 2-hydroxy-3-keto-5-methylthiopentenyl-1-phosphate phosphatase (Q6HEC8; by sequence model)
- Bacillus velezensis (strain DSM 23117 / BGSC 10A6 / LMG 26770 / FZB42) (Bacillus amyloliquefaciens subsp. plantarum): mtnX, 2-hydroxy-3-keto-5-methylthiopentenyl-1-phosphate phosphatase (A7Z3X5; by sequence model)
- Brevibacillus brevis (strain 47 / JCM 6285 / NBRC 100599): mtnX, 2-hydroxy-3-keto-5-methylthiopentenyl-1-phosphate phosphatase (C0ZL41; by sequence model)
- Exiguobacterium artemiae (strain DSM 17290 / CCUG 55495 / CIP 109462 / JCM 13490 / 255-15) (Exiguobacterium sibiricum): mtnX, 2-hydroxy-3-keto-5-methylthiopentenyl-1-phosphate phosphatase (B1YIY1; by sequence model)
- Exiguobacterium sp. (strain ATCC BAA-1283 / AT1b): mtnX, 2-hydroxy-3-keto-5-methylthiopentenyl-1-phosphate phosphatase (C4KZ51; by sequence model)
- Geobacillus kaustophilus (strain HTA426): mtnX, 2-hydroxy-3-keto-5-methylthiopentenyl-1-phosphate phosphatase (Q5L1E1; by sequence model)
- Geobacillus thermodenitrificans (strain NG80-2): mtnX, 2-hydroxy-3-keto-5-methylthiopentenyl-1-phosphate phosphatase (A4ILL6; by sequence model)
- Lysinibacillus sphaericus (strain C3-41): mtnX, 2-hydroxy-3-keto-5-methylthiopentenyl-1-phosphate phosphatase (B1HYT5; by sequence model)
- Microcystis aeruginosa: mtnX, 2-hydroxy-3-keto-5-methylthiopentenyl-1-phosphate phosphatase (A8YIE1; by sequence model)
- Microcystis aeruginosa (strain NIES-843 / IAM M-2473): mtnX, 2-hydroxy-3-keto-5-methylthiopentenyl-1-phosphate phosphatase (B0JX47; by sequence model)

Literature: PMID:14551435
